aroH
Escherichia coli K-12 MG1655, RegulonDB 14.5

Location: 1788435-1789481, forward strand
Promoter sequences: the transcription start is the capital letter

Genes in order:
1. aroH (b1704): 3-deoxy-7-phosphoheptulonate synthase, Trp-sensitive

Transcription units:
- aroH, from promoter aroHp2 (sigma70), start -51 from aroH, sequence cggcgaggtgtgacacacctcgcacttgaaatcagcagcgattggtttatcgtgatgcgcAtcacttcccggcagtcctgc; ends at a mapped terminator. Weak evidence, PMID 1677907, 30810277.
- aroH, from promoter aroHp1 (sigma70), start -117 from aroH, sequence cttagtcgccgaatgtactagagaactagtgcattagcttatttttttgttatcatgctaAccacccggcgaggtgtgaca; repressed by TrpR-L-tryptophan; ends at a mapped terminator. Weak evidence, PMID 1677907, 3315853, 30810277.
